superpathway of cytosolic glycolysis (plants), pyruvate dehydrogenase and TCA cycle

23 reactions in ModelSEED biochemistry, ordered through shared intermediates.

1. (S)-malate:NAD+ oxidoreductase (rxn00248): NAD + L-Malate <=> NADH + Oxaloacetate + H+. EC 1.1.1.299, 1.1.1.37; dG'0 5.6 +/- 1.1 kcal/mol (openTECR)
2. acetyl-CoA:oxaloacetate C-acetyltransferase (thioester-hydrolysing) (rxn00256): CoA + H+ + Citrate <=> H2O + Acetyl-CoA + Oxaloacetate. EC 2.3.3.1, 2.3.3.16, 2.3.3.3, 4.1.3.7; dG'0 8.6 +/- 0.5 kcal/mol (openTECR)
3. dihydrolipoyl acetyltransferase (rxn25978): Acetyl-CoA + Pyruvate-dehydrogenase-dihydrolipoate <=> CoA + Pyruvate-dehydrogenase-acetylDHlipoyl. EC 2.3.1.12
4. Succinate:CoA ligase (ADP-forming) (rxn00285): ATP + CoA + Succinate <=> ADP + Phosphate + Succinyl-CoA. EC 6.2.1.5; dG'0 0.8 +/- 0.0 kcal/mol (openTECR)
5. 2-Oxoglutarate dehydrogenase complex (rxn08094): NAD + CoA + 2-Oxoglutarate <=> NADH + CO2 + Succinyl-CoA. EC 1.2.1.M9, 1.2.4.2, 1.8.1.4, 2.3.1.61
6. 2-phospho-D-glycerate hydro-lyase (phosphoenolpyruvate-forming) (rxn00459): 2-Phospho-D-glycerate <=> H2O + Phosphoenolpyruvate. EC 4.2.1.11; dG'0 -0.8 +/- 0.3 kcal/mol (openTECR)
7. ATP:pyruvate 2-O-phosphotransferase (rxn00148): ATP + Pyruvate <=> ADP + Phosphoenolpyruvate + H+. EC 2.7.1.40; dG'0 4.7 +/- 1.1 kcal/mol (openTECR)
8. (S)-malate hydro-lyase (fumarate-forming) (rxn00799): L-Malate <=> H2O + Fumarate. EC 4.2.1.2; dG'0 0.9 +/- 0.1 kcal/mol (openTECR)
9. citrate hydro-lyase (cis-aconitate-forming) (rxn00974): Citrate <=> H2O + cis-Aconitate. EC 4.2.1.3, 4.2.1.4; dG'0 1.8 +/- 0.1 kcal/mol (openTECR)
10. isocitrate hydro-lyase (cis-aconitate-forming) (rxn15280): D-threo-Isocitric acid <=> H2O + cis-Aconitate. EC 4.2.1.3; dG'0 0.4 +/- 0.1 kcal/mol (openTECR)
11. 2-Phospho-D-glycerate 2,3-phosphomutase (rxn01106): 2-Phospho-D-glycerate <=> 3-Phosphoglycerate. EC 5.4.2.1, 5.4.2.11, 5.4.2.12; dG'0 -1.4 +/- 0.2 kcal/mol (openTECR)
12. ATP:3-phospho-D-glycerate 1-phosphotransferase (rxn01100): ATP + 3-Phosphoglycerate <=> ADP + 1,3-Bisphospho-D-glycerate. EC 2.7.2.3; dG'0 4.9 +/- 0.3 kcal/mol (openTECR)
13. D-glyceraldehyde-3-phosphate:NAD+ oxidoreductase (phosphorylating) (rxn00781): NAD + Phosphate + Glyceraldehyde3-phosphate <=> NADH + H+ + 1,3-Bisphospho-D-glycerate. EC 1.2.1.12, 1.2.1.59; dG'0 0.5 +/- 0.6 kcal/mol (openTECR)
14. Isocitrate:NAD+ oxidoreductase (decarboxylating) (rxn15056): NAD + D-threo-Isocitric acid <=> NADH + CO2 + 2-Oxoglutarate. EC 1.1.1.286, 1.1.1.41
15. diphosphate:beta-D-fructose-6-phosphate 1-phosphotransferase (rxn15298): PPi + beta-D-Fructose 6-phosphate <=> Phosphate + H+ + beta-D-Fructose 1,6-bisphosphate. EC 2.7.1.90; dG'0 3.0 +/- 0.0 kcal/mol (openTECR)
16. beta-D-fructose-1,6-bisphosphate D-glyceraldehyde-3-phosphate-lyase (glycerone-phosphate-forming) (rxn15116): beta-D-Fructose 1,6-bisphosphate <=> Glycerone-phosphate + Glyceraldehyde3-phosphate. EC 4.1.2.13; dG'0 5.6 +/- 0.5 kcal/mol (openTECR)
17. D-glyceraldehyde-3-phosphate aldose-ketose-isomerase (rxn00747): Glyceraldehyde3-phosphate <=> Glycerone-phosphate. EC 5.3.1.1; dG'0 -1.9 +/- 0.1 kcal/mol (openTECR)
18. ATP:D-fructose-6-phosphate 1-phosphotransferase (rxn15493): ATP + beta-D-Fructose 6-phosphate <=> ADP + H+ + beta-D-Fructose 1,6-bisphosphate. EC 2.7.1.11; dG'0 -4.7 +/- 0.7 kcal/mol (openTECR)
19. RXN0-1132.c (rxn25977): NAD + Pyruvate-dehydrogenase-dihydrolipoate <=> NADH + H+ + Pyruvate-dehydrogenase-lipoate. EC 1.8.1.4
20. pyruvate:[dihydrolipoyllysine-residue acetyltransferase]-lipoyllysine 2-oxidoreductase (decarboxylating, acceptor-acetylating) (rxn25979): Pyruvate + H+ + Pyruvate-dehydrogenase-lipoate <=> CO2 + Pyruvate-dehydrogenase-acetylDHlipoyl. EC 1.2.4.1
21. unnamed reaction (rxn41717): Succinate + ETR-Quinones <=> Fumarate + ETR-Quinols
22. unnamed reaction (rxn47178): ADP + H+ => ATP + Pyruvate. dG'0 -293.0 +/- 1.5 kcal/mol (dGPredictor)
23. D-glyceraldehyde 3-phosphate:NADP+ oxidoreductase (rxn00779): H2O + NADP + Glyceraldehyde3-phosphate => NADPH + 2 H+ + 3-Phosphoglycerate. EC 1.2.1.9; dG'0 -11.7 +/- 1.5 kcal/mol (dGPredictor)

Classes: Generation of Precursor Metabolite and Energy

Contains: glycolysis IV (plant cytosol); pyruvate decarboxylation to acetyl CoA; TCA cycle II (plants and fungi)